# Iodothyronine deiodinase (gene DIO2, UniProt Q5I3B0, BMDBP00543)

Organism: Bos taurus
Type: enzyme
General function: Involved in selenium binding
Specific function: Responsible for the deiodination of T4 (3,5,3',5'-tetraiodothyronine).

## Associated metabolites
Selenium; Selenocysteine